Tretin M (cpd00577) in ModelSEED biochemistry

formula C20H27O2, charge -1, mass 299.0; SMILES CC1=C(/C=C/C(C)=C/C=C/C(C)=C/C(=O)[O-])C(C)(C)CCC1; InChIKey SHGAZHPCJJPHSC-YCNIQYBTSA-M

Synonyms: (2E,4E,6E,8E)-3,7-dimethyl-9-(2,6,6-trimethylcyclohex-1-en-1-yl)nona-2,4,6,8-tetraenoate; (all-E)-3,7-Dimethyl-9-(2,6,6-trimethyl-1-cyclohexen-1-yl)-2,4,6,8- nonatetraenoic acid; (all-E)-3,7-Dimethyl-9-(2,6,6-trimethyl-1-cyclohexen-1-yl)-2,4,6,8-nonatetraenoic acid; (all-E)-3,7-dimethyl-9-(2,6,6-trimethyl-1-cyclohexen-1-yl)-2,4,6,8-nonatetraenoic acid; 3,7-Dimethyl-9-(2,6,6-trimethyl-1-cyclohexene-1-yl)-2,4,6,8- nonatetraenoic acid (ECL); 3,7-Dimethyl-9-(2,6,6-trimethyl-1-cyclohexene-1-yl)-2,4,6,8-nonatetraenoic acid (ECL); 3,7-dimethyl-9-(2,6,6-trimethyl-1-cyclohexen-1-yl)-2,4,6,8-nonatetraenoic acid; 3,7-dimethyl-9-(2,6,6-trimethyl-1-cyclohexene-1-yl)-2,4,6,8-nonatetraenoic acid

KEGG C00777; MetaCyc RETINOATE; ChEBI 35291; BiGG retn

Formed in:
- H2O + NAD + Retinal => NADH + 2 H+ + Tretin M (rxn01529, EC 1.2.1.36)
- H2O + O2 + Retinal => H2O2 + H+ + Tretin M (rxn01531, EC 1.2.3.1, 1.2.3.11)
- H2O + NAD + CRPB-all-trans-Retinol <=> NADH + 4 H+ + Tretin M (rxn20773, EC 1.17.3.-)
- H2O + NAD + CRPB-all-trans-Retinal <=> NADH + H+ + Tretin M + Cellular-Retinol-Binding-Proteins (rxn23020, EC 1.2.1.36)
- Tretin M [inside] <=> Tretin M [outside] (rxn32151)
- O2 + Retinal + reduced [NADPH--hemoprotein reductase] <=> H2O + 2 H+ + Tretin M + oxidized [NADPH--hemoprotein reductase] (rxn51482)
Consumed in:
- UDPglucuronate + Tretin M <=> UDP + Retinoyl glucuronide (rxn02078, EC 2.4.1.17)
- NADPH + O2 + H+ + Tretin M => H2O + NADP + all-trans-18-Hydroxyretinoic acid (rxn11900, EC 1.14.14.1)
- NADPH + O2 + H+ + Tretin M => H2O + NADP + all-trans-5,6-Epoxyretinoic acid (rxn11901, EC 1.14.14.1)
- NADPH + O2 + H+ + Tretin M => H2O + NADP + all-trans-4-Hydroxyretinoic acid (rxn11902, EC 1.14.14.1)
- O2 + Tretin M + reduced [NADPH--hemoprotein reductase] <=> H2O + H+ + all-trans-(4S)-hydroxyretinoate + oxidized [NADPH--hemoprotein reductase] (rxn53161)
- O2 + Tretin M + reduced [NADPH--hemoprotein reductase] <=> H2O + H+ + all-trans-4-Hydroxyretinoic acid + oxidized [NADPH--hemoprotein reductase] (rxn53232)
- O2 + Tretin M + reduced [NADPH--hemoprotein reductase] <=> H2O + H+ + all-trans-18-Hydroxyretinoic acid + oxidized [NADPH--hemoprotein reductase] (rxn53982)
- O2 + Tretin M + reduced [NADPH--hemoprotein reductase] <=> H2O + H+ + all-trans-5,6-Epoxyretinoic acid + oxidized [NADPH--hemoprotein reductase] (rxn53983)